MIR591 (Homo sapiens): relations recorded in Comparative Toxicogenomics Database

MIR591 is affected by benzo[a]pyrene [PMID 22316170, 27901495]; progesterone [PMID 22950660].